Ammonia water (JP19)
KEGG drug D04594

Properties:
  Formula: NH4. OH
  Exact mass: 35.0371
  Mol weight: 35.05

Efficacy:
  Antipruritic, Expectorant

Classification:
  Therapeutic category of drugs in Japan > 2  Agents affecting individual organs > 26  Epidermides > 264  Analgesics, anti-itchings, astringents, anti-inflammatory agents > 2643  Ammonium agents
  Classification of Japanese OTC drugs > Agents for integumentary system > 57 Analgesic, antipruritic, astringent, and anti-inflammatory remedies (incl. gel patches)
  Drugs listed in the Japanese Pharmacopoeia > Chemicals

Comment:
  Component of Foeniculated ammonia spirit (TN)
  Same as: C01358
  Therapeutic category: 2643
  Product: D04594<JP>

Cross-references:
  CAS: 1336-21-6
  PubChem: 47206438
  ChEBI: 18219
  J-GLOBAL: J95.838G
